alpha-(4-fluorophenyl)-4-(5-fluoro-2-pyrimidinyl)-1-piperazine butanol
Mus musculus, Comparative Toxicogenomics Database, MeSH C050408

Interactions in context:
- alpha-(4-fluorophenyl)-4-(5-fluoro-2-pyrimidinyl)-1-piperazine butanol inhibits the reaction [EEDQ results in decreased expression of DRD1 protein] (PMID 7513362)
- alpha-(4-fluorophenyl)-4-(5-fluoro-2-pyrimidinyl)-1-piperazine butanol inhibits the reaction [EEDQ results in decreased expression of DRD2 protein] (PMID 7513362)
